# Heme A synthase (gene CTAA, UniProt Q2GLK1, HMDBP14064); also called HAS, Cytochrome aa3-controlling protein

Organism: Anaplasma phagocytophilum str. HZ
EC: 1.17.99.9
Specific function: Catalyzes the oxidation of the C8 methyl side group on heme O porphyrin ring into a formyl group.
Domains: COX15-CtaA (PF02628)

## Pathways
Biosynthesis of cofactors (map01240); Biosynthesis of secondary metabolites (map01110); heme A biosynthesis; Oxidative phosphorylation (map00190); Porphyrin and chlorophyll metabolism (map00860); Two-component system (map02020)

## Gene Ontology
Biological process: heme a biosynthetic process
Cellular component: integral to membrane; plasma membrane
Molecular function: oxidoreductase activity, acting on the CH-CH group of donors

## References
PMID 16482227